MNXR195289: aromatic-L-amino-acid decarboxylase

Reaction: holo-DDC (MNXM1137564) + D-dopa (MNXM48427) = Enzyme-ligand complex (MNXM162296)
Not balanced or not checked.
Compounds:
- holo-DDC (MNXM1137564; sabiorkM:32405)
- D-dopa (MNXM48427; chebi:149689), C9H11NO4, charge 0, SMILES [NH3+][C@H](CC1=CC=C(O)C(O)=C1)C(=O)[O-]
- Enzyme-ligand complex (MNXM162296; sabiorkM:29030)
EC numbers: 4.1.1.28 (aromatic-L-amino-acid decarboxylase)

The same reaction in each source database:
- SABIO-RK 15929: D-Dopa + holo-DDC = Enzyme-ligand complex
